Pathway figure: Proposed mechanisms of polycystins implication in CRC
Paper: Polycystins in Colorectal Cancer. Antonios N. Gargalionis, et al. Int J Mol Sci. 2019 Jan;20(1):104. PMC6337659, F2
Automatic matches of the figure's words to Homo sapiens gene names (unchecked): SRC, MTOR, CTNNB1
Automatic matches of the figure's words to Mus musculus gene names (unchecked): Src, Mtor, Ctnnb1

Caption: Proposed mechanisms of polycystins implication in CRC. PC1 senses extracellular mechanical cues and regulates cell-to-cell and cell-to-ECM interactions in order to potentially increase matrix rigidity. PC2 mediates alterations in calcium influx and activates the mTOR signaling pathway. PC1 may also mediate cancer cell properties through β-catenin (Wnt pathway) and interacts with focal adhesion molecules (FAK, Src) and RTKs. Finally, PC1 regulates the activity of downstream transcription factors (AP-1, NF-κB, TAZ) through the PC1-CTT. CRC, colorectal cancer; 4EBP1, 4E binding protein 1; AP-1, activator protein-1; CTT, C-terminal intracellular tail; ECM, extracellular matrix; FAK, focal adhesion kinase; mTOR, mammalian target of rapamycin; NF-κB, nuclear factor-kappaB; PC1, polycystin-1; PC2, polycystin-2; p70S6K, p70S6 kinase; RTK, receptor tyrosine kinase; TAZ, transcriptional coactivator with PDZ-binding motif
